# PRKAG1
Organism: Homo sapiens
Identifier: P54619
Protein name: 5'-AMP-activated protein kinase subunit gamma-1

Regulation collected from pathway and interaction resources:
PRKAA1 (5'-AMP-activated protein kinase catalytic subunit alpha-1) acts on PRKAG1 [HINT, HPRD, IntAct, Lit-BM-17, PhosphoPoint, SPIKE, Wang; PMID 10698692, 20562859, 22363791, 25412657, 25852190, 30478170, 32707033, 33961781, 34437114, 35271311, 8621713, 8663446, 25416956, 31515488, 16306228, 21232561, 23455922, 26186194, 17145710]
PRKAA2 (5'-AMP-activated protein kinase catalytic subunit alpha-2) acts on PRKAG1 [HINT, HPRD, HuRI, IntAct, Lit-BM-17, PhosphoPoint, Wang; PMID 10698692, 20562859, 24352254, 26952388, 29657085, 32707033, 33961781, 35552369, 9224708, 25416956, 31515488, 32296183, 17012231, 26186194]
CAMKK2 (Calcium/calmodulin-dependent protein kinase kinase 2) activates PRKAG1 [ACSN, HINT, SPIKE, Wang; PMID 15509864, 15980064, 16054095, 16054096, 17244528, 18692468, 19197243, 20562859, 33961781]
STK11 (Serine/threonine-protein kinase STK11) activates PRKAG1 [ACSN, SPIKE, Wang; PMID 15509864, 19197243, 20160076, 8910387, 15661536]
KLKB1 (Plasma kallikrein) activates PRKAG1 [SPIKE; PMID 18353705]
PPM1A (Protein phosphatase 1A) inhibits PRKAG1 [SPIKE; PMID 20010958]
PRKDC (DNA-dependent protein kinase catalytic subunit) activates PRKAG1 [PhosphoSite, SIGNOR; PMID 31983282]
Signalling regulators without a cited paper, each activates PRKAG1: CAMKK1, CCNB1, CDK1, LEP, LEPR, NPY4R, PPP2R5D [Wang]
E2F4 (Transcription factor E2F4) regulates transcription of PRKAG1 [HTRIdb; PMID 17531812]
Phosphorylation at Ser192 by PRKDC [PhosphoSite, SIGNOR; PMID 31983282]
Phosphorylation at Thr284 by PRKDC [PhosphoSite, SIGNOR; PMID 31983282]
Binding partners, no direction known: KEAP1 [HuRI, IntAct; PMID 25416956, 32296183]; PRKAB1 [HINT, HPRD, HuRI, IntAct, Lit-BM-17, SPIKE, Wang; PMID 10698692, 18480843, 20562859, 22363791, 24352254, 26952388, 29657085, 30478170, 33961781, 35552369, 8621713, 21988832, 32296183, 26186194, 8663446]; PRKAB2 [HINT, HPRD, HuRI, IntAct, Lit-BM-17, Wang; PMID 10698692, 19616115, 20562859, 25412657, 29657085, 32707033, 33961781, 34437114, 21988832, 24722188, 25416956, 32296183, 26186194]; PRKAG2 [HINT, HPRD, SPIKE, Wang; PMID 10698692, 20562859, 16189514]; TEKT1 [HuRI, IntAct; PMID 25416956, 32296183]

Intercellular roles and location: intracellular, receptor